ELMO1-DOCK1-CRKII complex
Homo sapiens, CORUM

Functions: protein binding; cell migration; Rac protein signal transduction
Cell line: LR73 cells
Purification: anti tag coimmunoprecipitation
Reference: PMID 16025104

Subunits (3):
- CRK (CRK proto-oncogene, adaptor protein): Adapter molecule crk
- DOCK1 (dedicator of cytokinesis 1): Dedicator of cytokinesis protein 1
- ELMO1 (engulfment and cell motility 1): Engulfment and cell motility protein 1
